GRIA4
Organism: Homo sapiens
Identifier: P48058
Protein name: Glutamate receptor 4

Regulation collected from pathway and interaction resources:
PRKCG (Protein kinase C gamma type) activates GRIA4 [HPRD, NetworKIN, PhosphoPoint, PhosphoSite, SIGNOR, SPIKE, iPTMnet, phosphoELM; PMID 12471040, 17570479, 12536214, 16713569]
CAMK2A (Calcium/calmodulin-dependent protein kinase type II subunit alpha) activates GRIA4 [PhosphoPoint, SIGNOR, SPIKE, iPTMnet; PMID 12536214, 10366608]
GLS2+SLC17A6 complex acts on GRIA4 [CellChatDB, CellPhoneDB; PMID 14612154, 24155668]
GLS2+SLC17A7 complex acts on GRIA4 [CellChatDB, CellPhoneDB; PMID 14612154, 24155668]
GLS2+SLC17A8 complex acts on GRIA4 [CellChatDB, CellPhoneDB; PMID 14612154, 24155668]
GLS2+SLC1A1 complex acts on GRIA4 [CellChatDB, CellPhoneDB; PMID 14612154, 24155668]
GLS2+SLC1A2 complex acts on GRIA4 [CellChatDB, CellPhoneDB; PMID 14612154, 24155668]
GLS2+SLC1A3 complex acts on GRIA4 [CellChatDB, CellPhoneDB; PMID 14612154, 24155668]
GLS2+SLC1A6 complex acts on GRIA4 [CellChatDB, CellPhoneDB; PMID 14612154, 24155668]
GLS2+SLC1A7 complex acts on GRIA4 [CellChatDB, CellPhoneDB; PMID 14612154, 24155668]
GLS+SLC17A6 complex acts on GRIA4 [CellChatDB, CellPhoneDB; PMID 14612154, 24155668]
GLS+SLC17A7 complex acts on GRIA4 [CellChatDB, CellPhoneDB; PMID 14612154, 24155668]
GLS+SLC17A8 complex acts on GRIA4 [CellChatDB, CellPhoneDB; PMID 14612154, 24155668]
GLS+SLC1A1 complex acts on GRIA4 [CellChatDB, CellPhoneDB; PMID 14612154, 24155668]
GLS+SLC1A2 complex acts on GRIA4 [CellChatDB, CellPhoneDB; PMID 14612154, 24155668]
GLS+SLC1A3 complex acts on GRIA4 [CellChatDB, CellPhoneDB; PMID 14612154, 24155668]
GLS+SLC1A6 complex acts on GRIA4 [CellChatDB, CellPhoneDB; PMID 14612154, 24155668]
GLS+SLC1A7 complex acts on GRIA4 [CellChatDB, CellPhoneDB; PMID 14612154, 24155668]
PRKACA (cAMP-dependent protein kinase catalytic subunit alpha) activates GRIA4 [HPRD, HPRD-phos, PhosphoPoint, PhosphoSite, SIGNOR, SPIKE, iPTMnet, phosphoELM; PMID 10366608, 12536214]
PRKCA (Protein kinase C alpha type) activates GRIA4 [HPRD, HPRD-phos, PhosphoPoint, PhosphoSite, SIGNOR, iPTMnet, phosphoELM; PMID 10366608, 12536214]
CAMK2G (Calcium/calmodulin-dependent protein kinase type II subunit gamma) acts on GRIA4 [HPRD, HPRD-phos, PhosphoPoint, PhosphoSite, SIGNOR, iPTMnet, phosphoELM; PMID 10366608]
IQSEC2 (IQ motif and SEC7 domain-containing protein 2) activates GRIA4 [SIGNOR; PMID 27009485]
SHANK3 (SH3 and multiple ankyrin repeat domains protein 3) activates GRIA4 [SIGNOR; PMID 28179641]
Signalling regulators without a cited paper, each acts on GRIA4: PRKCB, PRKCD, PRKCE, PRKX, PRKY [HPRD, PhosphoSite, phosphoELM]
Phosphorylation at Thr850 by PRKCG [HPRD, KEA, phosphoELM; PMID 17570479]; PRKCA [HPRD, KEA, SIGNOR, phosphoELM; PMID 10366608]; PRKCB [HPRD, phosphoELM]; PRKCD [HPRD, phosphoELM]; PRKCE [HPRD, phosphoELM]
Phosphorylation at Ser862 by PRKCA [HPRD, KEA, PhosphoSite, SIGNOR, phosphoELM; PMID 10366608, 12536214]; PRKACA [HPRD, KEA, PhosphoSite, SIGNOR, phosphoELM; PMID 10366608, 12536214]; PRKCG [HPRD, PhosphoSite, SIGNOR, phosphoELM; PMID 12536214]; CAMK2G [HPRD, KEA, PhosphoSite, SIGNOR, phosphoELM; PMID 10366608]; CAMK2A [SIGNOR; PMID 12536214]; PRKX [HPRD, PhosphoSite, phosphoELM]; PRKY [HPRD, PhosphoSite, phosphoELM]; PRKCB [HPRD, PhosphoSite, phosphoELM]; PRKCD [HPRD, PhosphoSite, phosphoELM]; PRKCE [HPRD, PhosphoSite, phosphoELM]
Binding partners, no direction known: PICK1 [HPRD, Lit-BM-17; PMID 10027300, 11891216]

Intercellular roles and location: cell surface, extracellular, intracellular, ion channel, peripheral, plasma membrane, receptor, transmembrane, transporter